Reaction: H2O + 2,6-Dichloroindophenol + Heptanal <-> Heptanoate + Reduced 2,6-dichlorophenolindophenol (SABIO-RK)
MetaNetX Reaction: MNXR131019

Arabidopsis thaliana: aldehyde oxidase (EC 1.2.3.1), AAO2 (Q7G192). Source: Functional Expression of Two Arabidopsis Aldehyde Oxidases in the Yeast Pichia pastoris (PMID 10739959).
  - 2,6-Dichloroindophenol + H2O + Heptanal => Heptanoate + Reduced 2,6-dichlorophenolindophenol; recombinant; pH 7.4, 60 °C; Km(Heptanal) 5.7e-05 M, Vmax 4e-07 mol s^-1 g^-1
Arabidopsis thaliana: aldehyde oxidase (EC 1.2.3.1), AAO1 (Q7G193). Source: Functional Expression of Two Arabidopsis Aldehyde Oxidases in the Yeast Pichia pastoris (PMID 10739959).
  - 2,6-Dichloroindophenol + Heptanal + H2O => Reduced 2,6-dichlorophenolindophenol + Heptanoate; recombinant; pH 7.4, 60 °C; Vmax 1.183e-07 mol s^-1 g^-1, Km(Heptanal) 1.4e-05 M